Reaction: CO (MNXM726637) + a very long-chain alkane = a very-long-chain fatty aldehyde (MNXM96241)
Not balanced or not checked.
Compounds:
- CO (MNXM726637; chebi:17245), CO, charge 0, SMILES [C-]#[O+]
- a very long-chain alkane (named as in the source reaction)
- a very-long-chain fatty aldehyde (MNXM96241; metacycM:Very-Long-Chain-Aldehydes), C23H45O*, charge 0, SMILES [*]CCCCCCCCCCCCCCCCCCCCCCC=O

The same reaction in each source database:
- MetaCyc: a very-long-chain fatty aldehyde => a very long-chain alkane + carbon monoxide

Names: aldehyde oxygenase (deformylating)
EC numbers: 4.1.99.5 (aldehyde oxygenase (deformylating))
Source identifiers: MetaCyc RXN-1025
MetaNetX MNXR116351
